# Fusion glycoprotein F0 (gene F, UniProt P12568, HMDBP14054)

Organism: human respiratory syncytial virus
Specific function: Inactive precursor that is cleaved at two sites by a furin-like protease to give rise to the mature F1 and F2 fusion glycoproteins.Class I viral fusion protein. Under the current model, the protein has at least 3 conformational states: pre-fusion native state, pre-hairpin intermediate state, and post-fusion hairpin state. During viral and plasma cell membrane fusion, the coiled coil regions assume a trimer-of-hairpins structure, positioning the fusion peptide in close proximity to the C-terminal region of the ectodomain. The formation of this structure appears to drive apposition and subsequent fusion of viral and cellular membranes leading to delivery of the nucleocapsid into the cytoplasm. This fusion is pH independent and occurs at the plasma or endosomal membrane. The trimer of F1-F2 (F protein) also facilitates the attachment to host cell by binding to host heparan sulfate. F protein is involved in the entry into the host cell through the interaction with host IGFR1. This interaction activates PRKCZ/PKCzeta that recruits host NCL/nucleolin to the apical cell surface where it can bind fusion glycoprotein F1. Later in infection, F protein expressed at the plasma membrane of infected cells can mediate fusion with adjacent cells to form syncytia, a cytopathic effect that could lead to tissue necrosis. F protein may trigger p53-dependent apoptosis.Major determinant of the species specificity of RSV infection. The trimer of F1-F2 (F protein) also facilitates the attachment to host cell by binding to host heparan sulfate. F protein is involved in the entry into the host cell through the interaction with host IGFR1. This interaction activates PRKCZ/PKCzeta that recruits host NCL/nucleolin to the apical cell surface where it can bind fusion glycoprotein F1. Later in infection, F protein expressed at the plasma membrane of infected cells can mediate fusion with adjacent cells to form syncytia, a cytopathic effect that could lead to tissue necrosis. F protein seems to trigger p53-dependent apoptosis.
Domains: Fusion_gly (PF00523)

## Associated metabolites
PKCzeta

## Gene Ontology
Biological process: viral entry into host cell via membrane fusion with the plasma membrane; entry receptor-mediated virion attachment to host cell; positive regulation of syncytium formation by virus
Cellular component: virion membrane; host cell Golgi membrane; host cell plasma membrane; viral envelope; integral to membrane

## References
PMID 3414184